Causal activity model. Organism: Homo sapiens.

1. stalled ribosome sensor activity, enabled by MAP3K20 [PMID 32289254, PMID 32610081, PMID 35857590]
   occurs in: cytoplasm [PMID 15684425]
   part of: negative regulation of stress-activated protein kinase signaling cascade [PMID 35857590]
   directly negatively regulates (-) step 2 (MAP3K20 protein serine/threonine kinase activity)
2. protein serine/threonine kinase activity, enabled by MAP3K20 [PMID 32289254, PMID 32610081]
   input: MAP3K20 [PMID 32289254]
   occurs in: cytoplasm [PMID 15684425]
   part of: stress-activated protein kinase signaling cascade (part of cellular response to UV-B) [PMID 35857590]
   directly positively regulates (+) step 5 (MAP3K20 MAP kinase kinase kinase activity) [PMID 32289254]; step 4 (MAP3K20 JUN kinase kinase kinase activity) [PMID 32289254]; step 3 (MAP3K20 protein serine/threonine kinase activity) [PMID 32289254]
3. protein serine/threonine kinase activity, enabled by MAP3K20 [PMID 35857590]
   input: NLRP1 [PMID 35857590]
   occurs in: cytoplasm [PMID 15684425]
   part of: stress-activated protein kinase signaling cascade (part of cellular response to UV-B) [PMID 35857590]
   is causally upstream of, positive effect (+) step 10 (NLRP1 signaling adaptor activity) [PMID 35857590]
4. JUN kinase kinase kinase activity, enabled by MAP3K20 [PMID 11836244, PMID 32610081]
   input: MAP2K4 [PMID 11836244]; MAP2K7 [PMID 12220515, PMID 15684425]
   occurs in: cytoplasm [PMID 15684425]
   part of: stress-activated protein kinase signaling cascade [PMID 35857590]
5. MAP kinase kinase kinase activity, enabled by MAP3K20 [PMID 11836244, PMID 32289254, PMID 32610081]
   input: MAP2K3 [PMID 11836244]; MAP2K6 [PMID 11836244]
   occurs in: cytoplasm [PMID 15684425]
   part of: stress-activated protein kinase signaling cascade (part of cellular response to UV-B) [PMID 35857590]
   directly positively regulates (+) step 7 (MAP2K6 MAP kinase kinase activity) [PMID 11836244]; step 6 (MAP2K3 MAP kinase kinase activity) [PMID 11836244]
6. MAP kinase kinase activity, enabled by MAP2K3 [PMID 8622669]
   input: MAPK11 [PMID 8622669]; MAPK14 [PMID 8622669]
   occurs in: cytoplasm [PMID 8622669]
   part of: stress-activated protein kinase signaling cascade [PMID 8622669]
   directly positively regulates (+) step 9 (MAPK11 protein serine/threonine kinase activity) [PMID 8622669]; step 8 (MAPK14 protein serine/threonine kinase activity) [PMID 8622669]
7. MAP kinase kinase activity, enabled by MAP2K6 [PMID 8663524, PMID 9218798]
   input: MAPK11 [PMID 8663524]; MAPK14 [PMID 11010976]
   occurs in: cytoplasm [PMID 9768359]
   part of: stress-activated protein kinase signaling cascade [PMID 35857590]
   directly positively regulates (+) step 9 (MAPK11 protein serine/threonine kinase activity) [PMID 8663524, PMID 9218798]; step 8 (MAPK14 protein serine/threonine kinase activity) [PMID 8663524, PMID 9218798]
8. protein serine/threonine kinase activity, enabled by MAPK14 [PMID 35857590]
   input: NLRP1 [PMID 35857590]
   occurs in: cytoplasm [GO_REF:0000033]
   part of: stress-activated protein kinase signaling cascade (part of cellular response to UV-B) [PMID 35857590]
   is causally upstream of, positive effect (+) step 10 (NLRP1 signaling adaptor activity) [PMID 35857590]
9. protein serine/threonine kinase activity, enabled by MAPK11 [PMID 35857590]
   input: NLRP1 [PMID 35857590]
   occurs in: cytoplasm [GO_REF:0000033]
   part of: stress-activated protein kinase signaling cascade (part of cellular response to UV-B) [PMID 35857590]
   is causally upstream of, positive effect (+) step 10 (NLRP1 signaling adaptor activity) [PMID 35857590]
10. signaling adaptor activity, enabled by NLRP1 [PMID 22665479]
   input: PYCARD [PMID 22665479]
   occurs in: cytosol [PMID 17164409]
   part of: NLRP1 inflammasome complex assembly [PMID 22665479]
   directly positively regulates (+) step 11 (NLRP1 cysteine-type endopeptidase activator activity) [PMID 22665479]
11. cysteine-type endopeptidase activator activity, enabled by NLRP1 [PMID 22665479]
   input: CASP1 [PMID 22665479]
   occurs in: cytosol [PMID 22665479]
   part of: NLRP1 inflammasome complex assembly [PMID 22665479]
   directly positively regulates (+) step 12 (CASP1 cysteine-type endopeptidase activity) [PMID 22665479]
12. cysteine-type endopeptidase activity, enabled by CASP1 [PMID 32109412]
   input: CASP1 [PMID 32109412]
   occurs in: cytosol [PMID 20197547]
   part of: protein maturation [PMID 32109412]
   directly positively regulates (+) step 13 (CASP1 cysteine-type endopeptidase activity) [PMID 32109412]
13. cysteine-type endopeptidase activity, enabled by CASP1 [PMID 32109412]
   input: GSDMD [PMID 32109412]
   occurs in: cytosol [PMID 20197547]
   part of: protein maturation [PMID 32109412]
   directly positively regulates (+) step 14 (GSDMD phosphatidylinositol-4,5-bisphosphate binding) [PMID 32109412]
14. phosphatidylinositol-4,5-bisphosphate binding, enabled by GSDMD [PMID 27281216]
   occurs in: plasma membrane [PMID 32109412]
   part of: pyroptotic inflammatory response [PMID 32109412]
   directly positively regulates (+) step 15 (GSDMD wide pore channel activity) [PMID 27281216]
15. wide pore channel activity, enabled by GSDMD [PMID 32109412]
   occurs in: membrane [PMID 32109412]
   part of: pyroptotic inflammatory response [PMID 32109412]

Gene products: CASP1, GSDMD, MAP2K3, MAP2K4, MAP2K6, MAP2K7, MAP3K20, MAPK11, MAPK14, NLRP1, PYCARD

Model: Activation of the NLRP1 inflammasome by isoform ZAKalpha of MAP3K20 in response to UV-B irradiation and ribotoxic stress (Human)